One subsystem of OptFlux repository model iMA871, a genome-scale metabolic model of an organism that the file does not name: 3 reactions and 3 genes.

- ATP_C10H16N5O13P3 + Coenzyme A_C21H36N7O16P3S + Citrate_C6H8O7 -> Orthophosphate_H3O4P + ADP_C10H15N5O10P2 + Acetyl-CoA_C23H38N7O17P3S + Oxaloacetate_C4H4O5 in the cytoplasm. ATP:citrate oxaloacetate-lyase ((pro-3S)-CH2COO- -acetyl-CoA) (ATP-dephosphorylating) (EC 2.3.3.8), encoded by g199043.
- Coenzyme A_C21H36N7O16P3S + ATP_C10H16N5O13P3 + Citrate_C6H8O7 -> ADP_C10H15N5O10P2 + Orthophosphate_H3O4P + Oxaloacetate_C4H4O5 + Acetyl-CoA_C23H38N7O17P3S in the mitochondria. ATP:citrate oxaloacetate-lyase ((pro-3S)-CH2COO- -acetyl-CoA) (ATP-dephosphorylating) mitochondrial (EC 2.3.3.8), encoded by g208547.
- Citrate_C6H8O7 -> Oxaloacetate_C4H4O5 + Acetate_C2H4O2 in the mitochondria. Mitochondrial citrate lyase (EC 4.1.3.6), encoded by g51845.

Subsystem: TCA intermediates metabolism